Left side:
- brassicasterol: CHEBI:3168; formula C28H46O, charge 0; SMILES CC(C)[C@@H](C)/C=C/[C@@H](C)[C@H]1CC[C@H]2[C@@H]3CC=C4C[C@@H](O)CC[C@]4(C)[C@H]3CC[C@]12C
- UDP-alpha-D-glucose [UDP-α-D-glucose(2−)]: CHEBI:58885; formula C15H22N2O17P2, charge -2; SMILES O=c1ccn([C@@H]2O[C@H](COP(=O)([O-])OP(=O)([O-])O[C@H]3O[C@H](CO)[C@@H](O)[C@H](O)[C@H]3O)[C@@H](O)[C@H]2O)c(=O)[nH]1
Right side:
- brassicasterol 3-beta-D-glucoside [brassicasterol 3-β-D-glucoside]: CHEBI:145041; formula C34H56O6, charge 0; SMILES CC(C)[C@@H](C)/C=C/[C@@H](C)[C@H]1CC[C@H]2[C@@H]3CC=C4C[C@@H](O[C@@H]5O[C@H](CO)[C@@H](O)[C@H](O)[C@H]5O)CC[C@]4(C)[C@H]3CC[C@]12C
- UDP [UDP(3−)]: CHEBI:58223; formula C9H11N2O12P2, charge -3; SMILES O=c1ccn([C@@H]2O[C@H](COP(=O)([O-])OP(=O)([O-])[O-])[C@@H](O)[C@H]2O)c(=O)[nH]1
- H(+) [hydron]: CHEBI:15378; formula H, charge 1; SMILES [H+]
Reaction SMILES (left to right): [H][C@@]12CC=C3C[C@@H](O)CC[C@]3(C)[C@@]1([H])CC[C@@]1(C)[C@@]2([H])CC[C@]1([H])[C@H](C)/C=C/[C@H](C)C(C)C.O=C1C=CN([C@@H]2O[C@H](COP(=O)([O-])OP(=O)([O-])O[C@H]3O[C@H](CO)[C@@H](O)[C@H](O)[C@H]3O)[C@@H](O)[C@H]2O)C(=O)N1>>[H][C@@]12CC=C3C[C@@H](O[C@@H]4O[C@H](CO)[C@@H](O)[C@H](O)[C@H]4O)CC[C@]3(C)[C@@]1([H])CC[C@@]1(C)[C@@]2([H])CC[C@]1([H])[C@H](C)/C=C/[C@H](C)C(C)C.O=C1C=CN([C@@H]2O[C@H](COP(=O)([O-])OP(=O)([O-])[O-])[C@@H](O)[C@H]2O)C(=O)N1.[H+]
Status: approved, chemically balanced.

Literature: PMID:17324374, PMID:28649260, PMID:17293176

These participants make up RHEA:61840: brassicasterol + UDP-alpha-D-glucose = brassicasterol 3-beta-D-glucoside + UDP + H(+)
Gene Ontology function: GO:0016906 sterol 3-beta-glucosyltransferase activity
Cross-references: MetaCyc RXN-12125
Specific form of: a sterol + UDP-alpha-D-glucose = a sterol 3-beta-D-glucoside + UDP + H(+) (RHEA:22724)
